Sessile serrated polyposis cancer syndrome
KEGG disease H02795
Category: Neoplasm

The serrated polyposis syndrome comprises multiple epithelial polyps in the colon and rectum of serrated histology. The serrated polyposis syndrome is associated with colorectal cancer risk. Recently, germline pathogenic variants in RNF43 have been proposed to underlie sessile serrated polyposis cancer syndrome (SSPCS). RNF43 encodes the RING-type E3 ubiquitin ligase that inhibits the Wnt pathway.

[Genes]
- RNF43 (ring finger protein 43)

[Classification]
- Human diseases in ICD-11 classification > 02 Neoplasms > Benign neoplasms, except of lymphoid, haematopoietic, central nervous system or related tissues > Benign non-mesenchymal neoplasms > 2E92  Benign neoplasm of digestive organs

[Cross-references]
- ICD-11: 2E92.40
- OMIM: 617108

[References]
- Boparai KS et al. Increased colorectal cancer risk in first-degree relatives of patients with hyperplastic polyposis syndrome. Gut 59:1222-5 (2010) doi:10.1136/gut.2009.200741
- Taupin D et al. A deleterious RNF43 germline mutation in a severely affected serrated polyposis kindred. Hum Genome Var 2:15013 (2015) doi:10.1038/hgv.2015.13
- Mikaeel RR et al. RNF43 pathogenic Germline variant in a family with colorectal cancer. Clin Genet 101:122-126 (2022) doi:10.1111/cge.14064
